ENSA (Homo sapiens): relations recorded in PhosphoSitePlus

ENSA has its phosphorylation controlled by MASTL [PMID 16674116, 17494752, 17924679, 18088087, 18212344, 18669648 and 43 more]; PRKACA [PMID 17924679, 18973346, 19651622, 20068231, 20166139, 20363803 and 19 more]; PRKG1 [PMID 17924679, 18973346, 19651622, 20068231, 20166139, 20363803 and 19 more].